capsular polysaccharide biosynthetic gene cluster from Raoultella planticola (MIBiG BGC0000732)

Organism: Raoultella planticola (NCBI taxon 575)
Biosynthetic class: saccharide
Locus: AB289649.1
Annotation: completeness unknown, quality questionable.

Compounds
- capsular polysaccharide

Genes, in cluster order
- galF (BAF47039.1): UDP-glucose pyrophosphorylase. predicted role: biosynthetic, additional; domains NTP_transf_3
- acidPPc (BAF47040.1): acid phosphatase homologue
- wzi (BAF47041.1): surface assembly of capsule
- wza (BAF47042.1): multimeric putative translocation channel. predicted role: transport; domains Poly_export
- wzb (BAF47043.1): protein tyrosine phosphatase
- wzc (BAF47044.1): putative transmembrane protein. predicted role: biosynthetic, additional
- BAF47045.1: putative glycosyltransferase. predicted role: biosynthetic, additional; domains Glycos_transf_1
- wzx (BAF47046.1): flippase
- wzy (BAF47047.1): polymerase
- BAF47048.1: putative acetyltransferase
- BAF47049.1: putative glycosyltransferase. predicted role: biosynthetic, additional; domains Glycos_transf_2
- BAF47050.1: GDP-D-mannose dehydratase. predicted role: biosynthetic, additional; domains RmlD_sub_bind
- BAF47051.1: GDP-fucose synthetase. predicted role: biosynthetic, additional; domains RmlD_sub_bind
- BAF47052.1: putative GDP-mannose
- BAF47053.1: putative glycosyl transferase. predicted role: biosynthetic, additional; domains Glycos_transf_1
- BAF47054.1: putative CPS biosynthesis glycosyltransferase. predicted role: biosynthetic, additional; domains Bac_transf
- gnd (BAF47055.1): 6-phosphogluconate dehydrogenase. predicted role: biosynthetic, additional

References: PMID 17599305